Pathway figure: Immunological performance of tolerogenic nanoparticles is dictated by material composition, physicochemical properties, and route of administration
Paper: Nanoparticle‐Based Tolerogenic Vaccines: Next‐Generation Strategies for Autoimmune and Allergic Disease Therapies. Benjamin E. Nachod, et al. Angew Chem Int Ed Engl. 2025 Dec 26;65(6). PMC12865243, F1

Caption: The immunological performance of tolerogenic nanoparticles is dictated by material composition, physicochemical properties, and route of administration. a) Composition. Polymers, lipids, tetrahedral framework nuceic acids (tFNAs), hydrogels, metals, and stimuli‐responsive carriers offer distinct benefits such as biodegradability, nucleic acid delivery, redox activity, or environment‐specific release. b) Size and shape. Optimal cellular uptake occurs at 20–100 nm; spherical particles bias toward Th1 responses, whereas rod or worm‐like particles show slower clearance and different immune polarization. c) Charge. Cationic carriers enhance cellular uptake but risk inflammation, anionic particles support non‐inflammatory internalization, and neutral formulations extend circulation with lower uptake. d) Administration route. Delivery pathway directs biodistribution: subcutaneous administration reaches systemic APCs, nasal/oral administration promotes mucosal tolerance, intrathymic administration targets thymic APCs, intraperitoneal and intravenous administration results in systemic biodistribution primarily in the liver, spleen, and circulating APCs, and intramuscular administration engages local APCs and draining lymph nodes. Together, these parameters form a design toolkit for tuning tolerogenic responses
